Relations of Homo sapiens PEX1 in Comparative Toxicogenomics Database, through Pathway Commons
Pathway Commons computed the links between genes from records about chemicals. Many just mean that two genes share a chemical or a treatment in the cited papers.

PEX1 is affected by CGP 52608 [PMID 28238834]; FR900359 [PMID 37730182]; Lithium [PMID 19949822]; Selenium [PMID 19244175]; Vitamin E [PMID 19244175]; Zinc deficiency [PMID 18356318]; acrolein [PMID 32699268]; all-trans-retinoic acid [PMID 33167477]; alpha-pinene [PMID 32699268]; atrazine [PMID 22378314]; bisphenol A [PMID 31601247]; caffeine [PMID 35688186]; copper(II) sulfate [PMID 19549813]; coumarin [PMID 35688186]; dicrotophos [PMID 28302478]; fulvestrant [PMID 31601247]; hexadecanoic acid [PMID 28073184]; hydrogen peroxide [PMID 20044591]; methyl methanesulfonate [PMID 23649840]; ozone [PMID 32699268]; paracetamol [PMID 19420014, 22230336]; silicon dioxide [PMID 25351596]; trichostatin A [PMID 28542535]; valproic acid [PMID 24489787, 29154799]; volatile organic compound [PMID 32699268].
PEX1 is in a complex with RORA.